A compound

Properties:
- Formula: C2H4O5S
- Exact mass: 139.9779
- Mol weight: 140.12

Reactions:
- Sulfoacetaldehyde + NAD+ + H2O <=> this compound + NADH + H+ (R06980, EC 1.2.1.73)
- this compound + CoA + ATP <=> Sulfoacetyl-CoA + AMP + Diphosphate (R13030, EC 6.2.1.-)
- Sulfoacetyl-CoA + ADP + Orthophosphate <=> this compound + ATP + CoA (R13566, EC 6.2.1.-)

Pathways:
- Taurine and hypotaurine metabolism (map00430)
- Sulfoquinovose metabolism (map00566)

Name of this compound: Sulfoacetate
KEGG compound C14179
Also called: Sulfoacetic acid

Cross-references:
- CAS: 123-43-3
- PubChem: 7846991
- ChEBI: 50519
- PDB-CCD: SAT[PDBj]
- J-GLOBAL: J21.744A
